Organism: Rattus norvegicus
Source: miRTarBase
Content: experimentally tested microRNA to target interactions; genes are those of the organism named

Repressed targets with strong evidence (1):
- Ccnd1 (cyclin D1): Western blot; PMID 20621999

microRNA: hsa-miR-15a-5p
